Reaction: AH2 (MNXM1102421) + Uroporphyrin III (MNXM739178) = A (MNXM35) + uroporphyrinogen III (MNXM414)
Not balanced or not checked.
Compounds:
- AH2 (MNXM1102421; seedM:cpd11610)
- Uroporphyrin III (MNXM739178; seedM:cpd01624), C40H30N4O16, charge -8, SMILES O=C([O-])CCC1=C2/C=C3\N=C(/C=C4\N=C(\C=C5/N/C(=C\C(=C1CC(=O)[O-])N2)C(CC(=O)[O-])=C5CCC(=O)[O-])C(CCC(=O)[O-])=C4CC(=O)[O-])C(CCC(=O)[O-])=C3CC(=O)[O-]
- A (MNXM35; chebi:13193), H4*, charge 0, SMILES [H][*]([H])([H])[H]
- uroporphyrinogen III (MNXM414; chebi:57308), C40H36N4O16, charge -8, SMILES O=C([O-])CCC1=C2CC3=C(CCC(=O)[O-])C(CC(=O)[O-])=C(CC4=C(CC(=O)[O-])C(CCC(=O)[O-])=C(CC5=C(CC(=O)[O-])C(CCC(=O)[O-])=C(CC(=C1CC(=O)[O-])N2)N5)N4)N3

The same reaction in each source database:
- ModelSEED: UroporphyrinogenIII + A = 6 H+ + Uroporphyrin III + AH2

Names: R03195

Source identifiers: ModelSEED rxn06339
MetaNetX MNXR135220
